Regulation and interaction network model of 17 cytokines
High throughput data analyses of the immune characteristics of Microtus fortis infected with Schistosoma japonicum. Yuan Hu, et al. Sci Rep. 2017;7:11311. PMC5595801, Figure 2

Regulation and interaction network model of 17 cytokines. The triangle represents cytokines. Green indicates down-regulation (Fold change <1), and red represents up-regulation (Fold change >1). The diamond denotes the KEGG signalling pathway, and the rectangle indicates biological processes. Red was significantly expressed (P value < 0.05), and green was not significantly expressed (P value > 0.05).

Text mining of the figure suggests these Homo sapiens genes: IL5, IL1B, IL3, IL1A, IL13, IL9, IL4, IL6, IL2, IL10
